MNXR131785: exo-alpha-sialidase

Reaction: N-acetylneuraminate + 1,2-Dioxetane = 1,2-Dioxetane sialic acid + H2O
Not balanced or not checked.
Compounds:
- N-acetylneuraminate (MNXM1106046; chebi:35418), C11H18NO9, charge -1, SMILES CC(=O)N[C@H]1[C@H]([C@H](O)[C@H](O)CO)OC(O)(C(=O)[O-])C[C@@H]1O
- 1,2-Dioxetane (MNXM165417; sabiorkM:28432), C2H4O2, charge 0, SMILES C1COO1
- 1,2-Dioxetane sialic acid (MNXM165418; sabiorkM:28433)
- H2O (WATER; mnx:WATER), H2O, charge 0, SMILES [H]O[H]
EC numbers: 3.2.1.18 (exo-alpha-sialidase)

The same reaction in each source database:
- SABIO-RK 13144: H2O + 1,2-Dioxetane sialic acid = N-Acetylneuraminate + 1,2-Dioxetane
